Copper
Chlorocebus aethiops, Comparative Toxicogenomics Database, MeSH D003300

Copper results in increased expression of mRNA:
- FOS, JUN, MYC (PMID 18793645)

Copper results in increased phosphorylation of protein:
- JUN (PMID 18793645)
